salicylate glucosides biosynthesis III (MetaCyc pathway)

2 reactions in ModelSEED biochemistry, ordered through shared intermediates.

1. SALC + UDP-GLUCOSE <=> UDP + 2-hydroxybenzoic acid glucose ester
  RXN-11659.c, rxn22028; EC 2.4.1.-; dG'0 2.0 +/- 0.6 kcal/mol (eQuilibrator)
2. UDP-glucose + SALC <=> UDP + 2-hydroxybenzoic acid glucose ester
  RXN-11659.c.metaexp.CPD-12575, rxn37087; EC 2.4.1.-; dG'0 2.7 +/- 0.7 kcal/mol (eQuilibrator)

Classes: Salicylate Biosynthesis; Aromatic Compound Biosynthesis